Relations of Homo sapiens KCTD9 in Comparative Toxicogenomics Database, through Pathway Commons
This database curates links between chemicals and genes. Its gene-to-gene pairs are inferred by rule, often only because both genes are linked to the same chemical, so the cited papers may not show a direct effect.

KCTD9 has its state changed by ABCC1 [PMID 12018890, 23052202, 26598702]; AQP9 [PMID 15336539, 16968895, 19100828, 23563754, 25953102, 26598702]; CSF3 [PMID 22940758, 26598702]; SLC2A1 [PMID 17064664, 26598702].
KCTD9 is affected by (-)-epigallocatechin 3-gallate [PMID 31195006]; 17beta-hydroxy-5alpha-androstan-3-one [PMID 29581250]; 2,3,7,8-tetrachlorodibenzodioxine [PMID 22574217]; Arsenic Trioxide [PMID 20458559, 26598702]; N(alpha)-methyl-L-tryptophan [PMID 31054353]; acrolein [PMID 32699268]; aflatoxin B1 [PMID 27153756]; alpha-pinene [PMID 32699268]; benzo[a]pyrene diol epoxide I [PMID 19150397, 26238291]; bisphenol A [PMID 29275510]; butanal [PMID 26079696]; cobalt dichloride [PMID 19376846]; copper(II) sulfate [PMID 19549813]; coumestrol [PMID 19167446]; deguelin [PMID 33512557]; diethylstilbestrol [PMID 36621641]; methylmercury chloride [PMID 28001369]; ozone [PMID 32699268]; phenobarbital [PMID 19159669]; volatile organic compound [PMID 32699268].